Regulon: BirA regulon
Species: Prosthecochloris vibrioformis DSM 265
Database: RegPrecise 3
Biological process: Biotin biosynthesis
Effector: Biotin
Regulator family: BirA
Regulator locus tag: Cvib_1712
Regulog: BirA - Chlorobiales
Regulator type: Transcription factor
Regulation mode: repressor
Size: 8 genes in 1 operons
Method: comparative genomics reconstruction; positions are relative to the first gene's start codon

Regulated operons:
- birA-bioB-bioF-bioG-bioC-bioD-bioA-SSF53335. Site: TTGTCAAC-(16)-GTTGACAA at -75 (score 9.4). Genes: birA (Cvib_1712): Biotin-protein ligase (EC 6.3.4.15) / Biotin operon repressor; bioB (Cvib_1711): Biotin synthase (EC 2.8.1.6); bioF (Cvib_1710): 8-amino-7-oxononanoate synthase (EC 2.3.1.47); bioG (Cvib_1709): Biotin synthesis protein bioG; bioC (Cvib_1708): Biotin synthesis protein bioC; bioD (Cvib_1707): Dethiobiotin synthetase (EC 6.3.3.3); bioA (Cvib_1706): Adenosylmethionine-8-amino-7-oxononanoate aminotransferase (EC 2.6.1.62); SSF53335 (Cvib_1705): hypothetical S-adenosyl-L-methionine-dependent methyltransferas.
